Organism: Psychromonas ingrahamii (strain DSM 17664 / CCUG 51855 / 37)

Sub-pathway: 3-deoxy-D-manno-octulosonate from D-ribulose 5-phosphate
Step 2 of 3: 2-dehydro-3-deoxyphosphooctonate aldolase, gene kdsA (Ping_1611), UniProt A1SV93, EC 2.5.1.55
  D-arabinose 5-phosphate + phosphoenolpyruvate + H2O = 3-deoxy-alpha-D-manno-2-octulosonate-8-phosphate + phosphate [RHEA:14053]
  Location: Cytoplasm
  Evidence for the pathway: by sequence model

Pathway: 3-deoxy-D-manno-octulosonate biosynthesis (carbohydrate biosynthesis) in Psychromonas ingrahamii (strain DSM 17664 / CCUG 51855 / 37).
